Reaction: Lysophosphatidyl ethanolamine(plasmodium,C18:1) + (9Z,12Z)-octadecadienoate = Phosphatidyl ethanolamine(plasmodium,C18:1,C18:2) + H2O
Not balanced or not checked.
Compounds:
- Lysophosphatidyl ethanolamine(plasmodium,C18:1) (MNXM1093307; biggM:lpe_pf_18_1)
- (9Z,12Z)-octadecadienoate (MNXM1108069; chebi:30245), C18H31O2, charge -1, SMILES CCCCC/C=C\C/C=C\CCCCCCCC(=O)[O-]
- Phosphatidyl ethanolamine(plasmodium,C18:1,C18:2) (MNXM1093926; biggM:pe_pf_18_1_18_2)
- H2O (WATER; mnx:WATER), H2O, charge 0, SMILES [H]O[H]

The same reaction in each source database:
- BiGG: H+ + Linoleic acid (all cis C18:2) n-6 + Lysophosphatidyl ethanolamine(plasmodium,C18:1) = H2O H2O + Phosphatidyl ethanolamine(plasmodium,C18:1,C18:2)

Names: Phospholipase A2(C18:1,C18:2)

Source identifiers: BiGG PLA2_1_18_1_18_2
MetaNetX MNXR161032
